Possible Homo sapiens genes, matched automatically to the figure's text: MMP9, EGFR, SFRP1

Caption: Awakening of dormant cancer cells. DTCs can be awakened by microenvironmental disturbances, particularly inflammation (red zone) and aging. Inflammation may arise from chemotherapy agents such as cisplatin, doxorubicin, and bleomycin, as well as lipopolysaccharide exposure, tobacco smoking, or respiratory viral infections, including influenza A and SARS-CoV-2. The mechanisms underlying inflammation-induced awakening include the release of NE and MMP9 from neutrophil extracellular traps, which can be promoted by senescent fibroblasts, and the production of EGFR ligands by M2 macrophages. In aged lungs, fibroblasts secrete sFRP1, which suppresses non-canonical Wnt signaling and facilitates the awakening of dormant cancer cells. DTCs, disseminated tumor cells; EGFR, epidermal growth factor receptor; MMP9, matrix metalloproteinase 9; NE, neutrophil elastase; NETs, neutrophil extracellular traps; sFRP1, secreted frizzled-related protein 1; Wnt, wingless/integrated signaling pathway
Paper: Intrinsic and extrinsic regulators of cancer dormancy and awakening. Jingwei Zhang, et al. J Natl Cancer Cent. 2026 Jun;6(3). PMC13250524, F2
Pathway figure: Awakening of dormant cancer cells
